# SMAD9
Type: protein
Organism: Homo sapiens
Identifier: O15198
Protein name: SMAD family member 9

Curated causal relations that act on it:
1. BMP2 (Bone morphogenetic protein 2) up-regulates SMAD9 (indirect).
  Evidence (PMID 22298955; Homo sapiens): Neogenin, a transmembranous protein, was re-ported to regulate bmp receptor association with lipid raft, where bmp induces canonical smad1/5/8 phosphorylation.
2. BMPR1A (Bone morphogenetic protein receptor type-1A) up-regulates the activity of SMAD9 by phosphorylation.
  Evidence (PMID 19620713; Homo sapiens): To ascertain whether overexpression of BMPr1A can initiate adipocyte lineage commitment in the absence of its BMP ligand, constitutively active (CA)-BMPr1A and CA-BMPr1B were expressed in C3H10T1/2 stem cells using a mouse stem cell virus (MSCV) retroviral system. […]Thus, their overexpression provoked a substantial rise in the phosphorylation of Smad1/5/8 and p38 MAPK, known downstream phosphorylated intermediates in the BMP signaling pathway.
3. BMPR1B (Bone morphogenetic protein receptor type-1B) up-regulates the activity of SMAD9 by phosphorylation.
  Evidence (PMID 19620713; Homo sapiens): Two types of bmp-induced signaling pathways are known, the smad and p38 mapk pathways. In the former case, bmpr1 phosphorylates smad-1,-5,-8, which forms a complex with smad4 that translocates into the nucleus and regulates gene expression.
4. BMPR1B (Bone morphogenetic protein receptor type-1B) up-regulates SMAD9 by phosphorylation.
  Evidence (PMID 19620713; Homo sapiens): Two types of bmp-induced signaling pathways are known, the smad and p38 mapk pathways. In the former case, bmpr1 phosphorylates smad-1,-5,-8, which forms a complex with smad4 that translocates into the nucleus and regulates gene expression.
5. SMURF (protein family: SMURF2, SMURF1) down-regulates SMAD9 by ubiquitination.
  Evidence (PMID 22298955; Homo sapiens; inferred from 70% family members): Smurf1 and smurf2 are e3 ubiquitin ligases known to suppress tgf-beta signaling through degra-dation of smads and receptors for tgf-beta and bmps
6. SMURF1 (E3 ubiquitin-protein ligase SMURF1) down-regulates SMAD9 by ubiquitination.
  Evidence (PMID 22298955; Homo sapiens): Smurf1 and smurf2 are e3 ubiquitin ligases known to suppress tgf-beta signaling through degra-dation of smads and receptors for tgf-beta and bmps
7. SMURF2 (E3 ubiquitin-protein ligase SMURF2) down-regulates SMAD9 by ubiquitination.
  Evidence (PMID 22298955; Homo sapiens): Smurf1 and smurf2 are e3 ubiquitin ligases known to suppress tgf-beta signaling through degra-dation of smads and receptors for tgf-beta and bmps